Ortholog: cation channel sperm-associated protein 2
KEGG ortholog K16890
Symbol: CATSPER2

[Diseases]
  Deafness-infertility syndrome (H02435)

[Functional classification]
  KEGG Orthology (KO) > Brite Hierarchies > Protein families: signaling and cellular processes > Cilium and associated proteins
  KEGG Orthology (KO) > Brite Hierarchies > Protein families: signaling and cellular processes > Ion channels
  Cilium and associated proteins > Motile cilia and associated proteins > Sperm associated proteins
  Ion channels > Voltage-gated cation channels > Calcium channel, sperm-associated (CatSper)

[Genes in model organisms]
  Homo sapiens (human): CATSPER2
  Mus musculus (house mouse): Catsper2
  Rattus norvegicus (rat): Catsper2

[Cross-references]
  GO: 0005227 0005245
  TC: 1.A.1.19.2

[References]
  Quill TA et al. A voltage-gated ion channel expressed specifically in spermatozoa. Proc Natl Acad Sci U S A 98:12527-31 (2001) doi:10.1073/pnas.221454998
